Organism: Shewanella putrefaciens (strain CN-32 / ATCC BAA-453)

Sub-pathway: succinate from succinyl-CoA (ligase route)
Step 1 of 1: Succinate--CoA ligase [ADP-forming] subunit beta, gene sucC (Sputcn32_2267), UniProt A4Y7Q5, EC 6.2.1.5
  succinyl-CoA + ADP + phosphate => succinate + ATP + CoA [RHEA:17661]
  succinyl-CoA + GDP + phosphate => GTP + succinate + CoA [RHEA:22120]
  Cofactors: Mg(2+)
  Function: Succinyl-CoA synthetase functions in the citric acid cycle (TCA), coupling the hydrolysis of succinyl-CoA to the synthesis of either ATP or GTP and thus represents the only step of substrate-level phosphorylation in the TCA. The beta subunit provides nucleotide specificity of the enzyme and binds the substrate succinate, while the binding sites for coenzyme A and phosphate are found in the alpha subunit.
  Evidence for the pathway: by sequence model

Pathway: tricarboxylic acid cycle (carbohydrate metabolism) in Shewanella putrefaciens (strain CN-32 / ATCC BAA-453).
